# CARTPT
Type: protein
Organism: Homo sapiens
Identifier: Q16568
Protein name: Cocaine- and amphetamine-regulated transcript protein

Curated causal relations that act on it:
REST (RE1-silencing transcription factor) represses the expression of CARTPT by transcriptional regulation (indirect).
  Evidence (PMID 18485095; Homo sapiens, HeLa cell): When expression of NRSF was down-regulated in HeLa cells using a RNA interfering technique, the transcriptional activity of the CART promoter or a NRSE reporter was significantly increased. Taken together, our data suggested that CART gene expression in neuroendocrine cells is strictly controlled by NRSF, via a mechanism dependent upon the CART NRSE.